NECTIN1 mutation
KEGG variant 5818v1, Homo sapiens
Type: Loss of function
Gene: NECTIN1  nectin cell adhesion molecule 1

Variations
mutations; OmimVar: 600644

Networks
IgSF CAM signaling (nt06546)

Diseases
Cleft lip and/or cleft palate (H00516)
Ectodermal dysplasia (H02456)

References
Yoshida K et al. Novel homozygous mutation, c.400C>T (p.Arg134*), in the PVRL1 gene underlies cleft lip/palate-ectodermal dysplasia syndrome in an Asian patient. J Dermatol 42:715-9 (2015) PMID:25913853
